Organism: Bos taurus
Type: enzyme
General function: Involved in actin binding

Associated metabolites:
Zinc

Protein: NRAP protein (gene NRAP, UniProt A5D7L9, BMDBP02506)